A KEGG ortholog group

The ortholog described above: Mesyanzhinovviridae DNA helicase
KEGG ortholog K26902
